# protein MSO1
KEGG ortholog K19992
Symbol: MSO1

Functional classification:
KEGG Orthology (KO) > Brite Hierarchies > Protein families: genetic information processing > Membrane trafficking
Membrane trafficking > Exocytosis > Others > Others

Genes in model organisms:
Saccharomyces cerevisiae (budding yeast): MSO1

References:
Weber-Boyvat M et al. A conserved regulatory mode in exocytic membrane fusion revealed by Mso1p membrane interactions. Mol Biol Cell 24:331-41 (2013) PMID:23197474
